MIBiG BGC0000727: indigoidine

Organism: Streptomyces aureofaciens (NCBI taxon 1894)
Biosynthetic class: saccharide
Locus: FJ479754.1
Annotation: completeness unknown, quality questionable.

Compounds
indigoidine: bioactivity: antibacterial; database ids npatlas:NPA020291

Genes, in cluster order
aur1N (ACK77741.1; 520 aa, + strand): putative acetyl-CoA carboxylase alpha subunit. predicted role: biosynthetic, additional
aur1X2 (ACK77742.1; 78 aa, + strand): hypothetical protein
aur1T (ACK77743.1; 337 aa, + strand): putative dNDP-glucose 4,6-dehydratase. predicted role: biosynthetic, additional; domain order NAD_binding_4
aur1Q (ACK77744.1; 434 aa, + strand): putative NDP-hexose 3,4-dehydratase. predicted role: biosynthetic, additional; domains DegT_DnrJ_EryC1
aur1S (ACK77745.1; 465 aa, + strand): putative NDP-hexose 2,3-dehydratase
aur1V (ACK77746.1; 322 aa, + strand): putative NDP-hexose 3-ketoreductase. predicted role: biosynthetic, additional
aur1X (ACK77747.1; 165 aa, + strand): hypothetical protein
aur1W (ACK77748.1; 64 aa, + strand): hypothetical protein
aur1U (ACK77749.1; 301 aa, + strand): putative acetyltransferase. predicted role: biosynthetic, additional; domains Abhydrolase_6
sa1 (ACK77750.1; 229 aa, + strand): putative N-(5'-phosphoribosyl) anthranilate isomerase
sa2 (ACK77751.1; 222 aa, + strand): putative uracyl phosphoribosyltransferase
sa3 (ACK77752.1; 305 aa, + strand): putative drug/metabolite transporter. predicted role: transport
sa4 (ACK77753.1; 77 aa, + strand): conserved hypothetical protein
sa5 (ACK77754.1; 314 aa, + strand): putative indigoidine synthase IndA
sa6 (ACK77755.1; 360 aa, + strand): putative oxidoreductase. predicted role: biosynthetic, additional
sa7 (ACK77756.1; 319 aa, + strand): putative ribose-phosphate pyrophosphokinase
sa8 (ACK77757.1; 1283 aa, + strand): putative indigoidine synthase IndC. predicted role: biosynthetic; domain order AMP-binding - PCP
sa9 (ACK77758.1; 278 aa, + strand): SARP-family transcriptional regulator. predicted role: regulatory
sa10 (ACK77759.1; 314 aa, - strand): putative 3-hydroxyacyl-CoA dehydrogenase. predicted role: biosynthetic, additional
sa11 (ACK77760.1; 355 aa, - strand): putative oxidoreductase. predicted role: other
sa12 (ACK77761.1; 156 aa, - strand): putative cyclase
sa13 (ACK77762.1; 381 aa, - strand): putative oxygenase. predicted role: biosynthetic, additional; domains Acyl-CoA_dh_1
sa14 (ACK77763.1; 304 aa, + strand): putative NDP-glucose phosphate nucleotidyltransferase. predicted role: biosynthetic, additional; domains NTP_transf_3
sa15 (ACK77764.1; 195 aa, - strand): putative reductase
sa16 (ACK77765.1; 147 aa, - strand): putative cyclase
sa17 (ACK77766.1; 174 aa, + strand): putative regulatory protein
sa18 (ACK77767.1; 186 aa, + strand): putative membrane protein
sa19 (ACK77768.1; 165 aa, - strand): putative integral membrane protein
gdhA (ACK77769.1; 449 aa, + strand): glutamate dehydrogenase

References: doi:10.1007/s12223-010-0018-5, doi:10.1128/aem.00297-12